Type: protein
Organism: Homo sapiens

Targets:
- [this protein] up-regulates OXSR1 by phosphorylation at Thr185, Ser325. PMID 17190791
- [this protein] up-regulates the activity of SLC12A2 by phosphorylation at Thr1023. PMID 36318922
- [this protein] up-regulates the quantity of SMAD2 by phosphorylation. PMID 28236964
- [this protein] up-regulates STK39 by phosphorylation at Thr231, Ser371. PMID 16083423, PMID 17190791, PMID 18270262
- [this protein] up-regulates the activity of SYT2 by phosphorylation at Thr199. PMID 15350218
- [this protein] up-regulates the activity of [this protein] by phosphorylation at Ser382. PMID 12374799
- [this protein] up-regulates [this protein] by phosphorylation at Ser382. PMID 17190791, PMID 18270262
- [this protein] down-regulates the activity of SLC12A5 by phosphorylation. PMID 23300475
- [this protein] down-regulates SLC12A6 by phosphorylation at Thr991, Thr1048. PMID 19665974

Regulator: WNK1
Identifier: Q9H4A3
Protein name: Serine/threonine-protein kinase WNK1